Pathway as a Pharmacological Target for Herbal Medicines: An Investigation from Reduning Injection
Pathway as a Pharmacological Target for Herbal Medicines: An Investigation from Reduning Injection . Jianling Liu, et al. PLoS One. 2015;10(4):e0123109. PMC4382287, F2

Circles and round rectangles correspond to the target proteins and drugs, respectively. Target nodes are colored according to their protein families. A link represents the interaction between a drug and a target node based on an in-house method (RF value ≥ 0.7 or SVM ≥ 0.8).

Automatic matches of the figure's words to Homo sapiens gene names (unchecked): MAPK9, MAPK12, MAPK13, MAPK8, MAPK11, MAPK14, PTGS2, MAPK1, NOS2, IKBKB, RELA, TNF
Automatic matches of the figure's words to Mus musculus gene names (unchecked): Mapk9, Mapk12, Mapk13, Mapk8, Mapk11, Mapk14, ap, Apk, Ptgs2, Mapk1, Nos2, Ikbkb, Rela, Tnf
